A KEGG ortholog group

[Pathways]
  Amoebiasis (map05146)

Name of this ortholog: LIM domain-containing protein
KEGG ortholog K13977
Symbol: EHLIMA

[References]
  Wender N et al. EhLimA, a novel LIM protein, localizes to the plasma membrane in Entamoeba histolytica. Eukaryot Cell 6:1646-55 (2007) doi:10.1128/EC.00177-07
